Candidate Homo sapiens genes, from OCR of the figure and alias matching: GC, TLR2, TLR4, CD86, AQP4

Caption: Summary of potential mechanisms linking PD and MDD. a MDD as a non-motor symptom of PD: oligomeric misfolded α-syn released by neurons is detected by microglia and astrocytes mainly via TLRs. Activated microglia release various pro-inflammatory markers, propagating neuroinflammation to other microglia and astrocytes and interacting with different processes that can contribute to the manifestation of depressive behaviours. IL-1β acts via IL-1β receptors and the p38 MAPK inflammatory pathway to increase serotonin reuptake from synapses through SERT, reducing synaptic serotonin levels to produce depressive behaviour []. TNF-α, IL-1, and IFN-α disrupt HPA axis function and cause GC resistance, which are hallmarks of depression. IFN-γ, IL-6, and TNF-α induce IDO, an enzyme that catabolizes the monoamine precursor tryptophan into kynurenine, which reduces capacity for monoamine synthesis by reducing concentrations of their precursor []. The kynurenine can be converted to an NMDA receptor agonist (QUIN) which stimulates increased glutamate release and reduces its uptake by astrocytes (an effect also observed due to increased circulating GCs), resulting in glutamate excitotoxicity [, ]. This excess glutamate combined with neuroinflammation reduce BDNF, impairing neural plasticity and subsequently contributing to depressive behaviour []. Inhibition of neural plasticity may also be caused by IL-1β through NF-κβ signalling activation []. b MDD as a prodrome or risk factor of PD: microglia and astrocytes respond to stress potentially via c-Fos signalling from neurons [] and/or peripheral cytokines that have travelled past the BBB []. These activated glial cells propagate neuroinflammation to activate other glial cells, all of which may produce ROS, RNS, cytokines, and glutamate, which can lead to neurodegeneration through glutamate excitotoxicity and/or direct oxidative and nitrative damage [, ]. Stress also increases neuroinflammatory signalling proteins, including TLR4 and CD86, on microglial membranes, leading to the “priming” of microglia to subsequent pathogens to produce more vigorous α-syn-induced microglial activation in future []. Astrocyte activation results in pro-inflammatory cytokine secretion and impairs glymphatic clearance which further increases the risk of α-syn accumulation and PD pathology, possibly through reduced AQP4 distribution, structural atrophy of astrocytes, and/or physical reduction in astrocytes. The combination of these processes may increase the risk of PD as glymphatic disruption means that any misfolded fibrillar α-syn present is more likely to accumulate in the brain parenchyma. Following this, neuroinflammatory responses are able to do more significant damage as the microglia being activated have been primed [, , , ]. AQP, aquaporin; BDNF, brain-derived neurotrophic factor; CD, cluster of differentiation; GC, glucocorticoid; IDO, indoleamine 2,3-dioxygenase; IFN, interferon; IL, interleukin; NMDA, N-methyl-D-aspartate; QUIN, quinolinic acid; ROS, reactive oxygen species; RNS, reactive nitrogen species; SERT, serotonin transporter; TLR, toll-like receptor; TNF, tumour necrosis factor; α-syn, α-synuclein; MDD, major depressive disorder; PD, Parkinson's disease; MAPK, mitogen-activated protein kinase; HPA, hypothalamic-pituitary-adrenal; BBB, blood-brain barrier.
Paper: Investigating the Convergent Mechanisms between Major Depressive Disorder and Parkinson's Disease. Angela A. Tran, et al. Complex Psychiatry. 2021 Feb;6(3-4):47-61. PMC7923894, F2
Pathway figure: Investigating the Convergent Mechanisms between Major Depressive Disorder and Parkinson's Disease
